Curated chemical-gene interactions, Comparative Toxicogenomics Database
Organism: Mus musculus

Interactions in context:
- [Drugs, Chinese Herbal co-treated with the compound] inhibits the reaction [Lipopolysaccharides results in increased phosphorylation of ATF2 protein] (PMID 23256447)
- [Drugs, Chinese Herbal co-treated with the compound] promotes the reaction [Lipopolysaccharides affects the localization of FOS protein] (PMID 23256447)
- [Drugs, Chinese Herbal co-treated with the compound] promotes the reaction [Lipopolysaccharides affects the localization of FOSL1 protein] (PMID 23256447)
- [Drugs, Chinese Herbal co-treated with the compound] promotes the reaction [Lipopolysaccharides affects the localization of JUN protein] (PMID 23256447)
- [Drugs, Chinese Herbal co-treated with the compound] promotes the reaction [Lipopolysaccharides results in increased phosphorylation of MAPK1 protein] (PMID 23256447)
- [Drugs, Chinese Herbal co-treated with the compound] promotes the reaction [Lipopolysaccharides results in increased phosphorylation of MAPK3 protein] (PMID 23256447)
- [Drugs, Chinese Herbal co-treated with the compound] inhibits the reaction [Lipopolysaccharides results in increased phosphorylation of NFKBIA protein] (PMID 23256447)
- [Drugs, Chinese Herbal co-treated with the compound] inhibits the reaction [Lipopolysaccharides results in increased expression of NOS2 mRNA] (PMID 23256447)
- [Drugs, Chinese Herbal co-treated with the compound] inhibits the reaction [Lipopolysaccharides results in increased expression of PTGS2 mRNA] (PMID 23256447)
- [Drugs, Chinese Herbal co-treated with the compound] inhibits the reaction [Lipopolysaccharides affects the localization of RELA protein] (PMID 23256447)
- [Drugs, Chinese Herbal co-treated with the compound] inhibits the reaction [Lipopolysaccharides results in increased phosphorylation of SRC protein] (PMID 23256447)
- [Drugs, Chinese Herbal co-treated with the compound] inhibits the reaction [Lipopolysaccharides results in increased phosphorylation of SYK protein] (PMID 23256447)
- [Drugs, Chinese Herbal co-treated with the compound] results in decreased activity of SYK protein (PMID 23256447)
- [Drugs, Chinese Herbal co-treated with the compound] inhibits the reaction [Lipopolysaccharides results in increased expression of TNF mRNA] (PMID 23256447)

Effects on cell and tissue processes:
- [Drugs, Chinese Herbal co-treated with the compound] inhibits the reaction [Lipopolysaccharides results in increased nitric oxide biosynthetic process], in Macrophages, Cell Line, Tumor (PMID 23256447)
- [Drugs, Chinese Herbal co-treated with the compound] inhibits the reaction [Lipopolysaccharides affects regulation of prostaglandin biosynthetic process], in Macrophages, Cell Line, Tumor (PMID 23256447)

Compound: niuhuang (MeSH C570000)
